MRPL45 (Homo sapiens): relations recorded in Comparative Toxicogenomics Database
Gene-to-gene relations here were derived automatically, often by joining two papers through a shared chemical. They need not mean that one gene acts on the other.

MRPL45 has its state changed by AQP7 [PMID 11972053, 32406909]; AQP9 [PMID 11972053, 19341753, 32406909]; AS3MT [PMID 28537708, 32406909]; CTSL [PMID 23968587, 32406909]; GSTO1 [PMID 16930657, 32406909]; PNP [PMID 12928150, 19248796, 32406909]; SLCO1B1 [PMID 16479312, 32406909].
MRPL45 is affected by CGP 52608 [PMID 28238834]; Copper [PMID 24690739]; acrylamide [PMID 32763439]; all-trans-retinoic acid [PMID 33167477]; alpha phellandrene [PMID 25075043]; arsenite(3-) [PMID 32406909]; atrazine [PMID 22378314]; benzo[a]pyrene [PMID 27901495]; bisphenol A [PMID 24988533, 25181051, 29275510, 33221593]; bisphenol F [PMID 34186270]; caffeic acid [PMID 19442820]; disodium selenite [PMID 18175754]; disulfiram [PMID 24690739]; hydralazine [PMID 17183730]; ivermectin [PMID 32959892]; lead(0) [PMID 28903495]; lipopolysaccharide [PMID 31059760]; ozone [PMID 35430440]; paracetamol [PMID 31059760, 33387578]; ribonucleotide; sunitinib [PMID 31533062]; thapsigargin [PMID 22378314]; tunicamycin [PMID 22378314]; valproic acid [PMID 17183730, 23179753, 25979313, 27188386].
MRPL45 is in a complex with G3BP1; RORA.